3-deoxy-D-manno-octulosonate 8-phosphate phosphatase (KDO 8-P phosphatase)
KEGG ortholog K03270
Symbol: kdsC
EC: 3.1.3.45

Reactions catalysed:
  3-Deoxy-D-manno-octulosonate 8-phosphate + H2O <=> 3-Deoxy-D-manno-octulosonate + Orthophosphate (R03350)

Pathways:
  O-Antigen nucleotide sugar biosynthesis (map00541)
  Metabolic pathways (map01100)
  Biosynthesis of nucleotide sugars (map01250)

Modules:
  CMP-KDO biosynthesis, ribulose-5P => CMP-KDO (M00063)

Functional classification:
  KEGG Orthology (KO) > Brite Hierarchies > Protein families: metabolism > Lipopolysaccharide biosynthesis proteins
  Enzymes > 3. Hydrolases > 3.1  Acting on ester bonds > 3.1.3  Phosphoric-monoester hydrolases > 3.1.3.45  3-deoxy-manno-octulosonate-8-phosphatase
  Lipopolysaccharide biosynthesis proteins > Lipid A

Genes in model organisms:
  Escherichia coli K-12 MG1655: kdsC
  Pseudomonas aeruginosa PAO1: PA4458

Cross-references:
  COG: COG1778
  GO: 0019143

References:
  Wu J and Woodard RW. Escherichia coli YrbI is 3-deoxy-D-manno-octulosonate 8-phosphate phosphatase. J Biol Chem 278:18117-23 (2003) doi:10.1074/jbc.M301983200
